L-citrulline biosynthesis

Organisms with evidence: Rattus norvegicus, Mus musculus, Homo sapiens, Bos taurus, Arabidopsis thaliana
Source: PlantCyc 17.0

Reaction steps:
1. L-glutamine + H2O => L-glutamate + ammonia + H+ (EC 3.5.1.38, 3.5.1.2; GLUTAMIN-RXN)
   enzyme: glutaminase [Arabidopsis thaliana], encoded by PDX2 (AT5G60540); evidence: PMID 17468224. Note: The protein encoded by the Arabidopsis thaliana gene PDX2 was shown to have glutaminase activity. Mutants defective in this gene are arrested at the globular stage of embryo development.
2. L-glutamate + ATP => γ-L-glutamyl 5-phosphate + ADP (EC 2.7.2.11; GLUTKIN-RXN)
   no enzyme is linked to this step in the database
3. γ-L-glutamyl 5-phosphate + NADPH + H+ => L-glutamate 5-semialdehyde + phosphate + NADP+ (EC 1.2.1.41; GLUTSEMIALDEHYDROG-RXN)
   enzyme: glutamate-5-semialdehyde dehydrogenase [Vigna aconitifolia], encoded by G-5881; inhibited by L-proline (competitive), ADP (competitive); evidence: PMID 1384052, 7657626, 9351242, 15032841. Note: The mothbean delta1-pyrroline-5-carboxylate synthetase (P5CS) has both gamma-glutamyl kinase and glutamic-gamma-semialdehyde dehydrogenase activities. The two enzymatic domains correspond to the ProB and ProA proteins of E. coli. The gamma-glutamyl kinase activity of the mothbean P5CS is 50% inhibited by 6 mM proline. The E.coli gamma-glutamyl kinase (ProB) is 30 times more sensitive to proline feedback regulation, which showed a 50% inhibition at 0.2 mM proline. A point mutation that changed the residue 129 of the mothbean P5CS from alanine to phenylalanine significantly reduced the proline feedback inhibition. There are two P5CS genes in the Arabidopsis genome. Both genes are induced by drought, salt and ABA. The two genes are however differentially regulated at tissue level. The AtP5CS1 gene is expressed in non-dividing mature tissues, whereas, the AtP5CS2 gene is mainly expressed in dividing tissues. There are two P5CS genes in Medicago. Measurement of transcripts level of the two genes under normal and salt-stressed conditions indicated that P5CS1 is the housekeeping isoform and that P5CS2 is a stress-specific isoform.
   enzyme: glutamate-5-semialdehyde dehydrogenase [Arabidopsis thaliana], encoded by P5CS1 (AT2G39800); evidence: PMID 1384052, 7657626, 9351242, 15032841. Note: The mothbean delta1-pyrroline-5-carboxylate synthetase (P5CS) has both gamma-glutamyl kinase and glutamic-gamma-semialdehyde dehydrogenase activities. The two enzymatic domains correspond to the ProB and ProA proteins of Escherichia coli. The gamma-glutamyl kinase activity of the mothbean P5CS is 50% inhibited by 6 mM proline. The E.coli gamma-glutamyl kinase (ProB) is 30 times more sensitive to proline feedback regulation, which showed a 50% inhibition at 0.2 mM proline. A point mutation that changed the residue 129 of the mothbean P5CS from alanine to phenylalanine significantly reduced the proline feedback inhibition. There are two P5CS genes in the Arabidopsis genome. Both genes are induced by drought, salt and ABA. The two genes are however differentially regulated at tissue level. The AtP5CS1 gene is expressed in non-dividing mature tissues, whereas, the AtP5CS2 gene is mainly expressed in dividing tissues. There are two P5CS genes in Medicago. Measurement of transcripts level of the two genes under normal and salt-stressed conditions indicated that P5CS1 is the housekeeping isoform and that P5CS2 is a stress-specific isoform.
4. an electron-transfer quinone + L-proline [in] => an electron-transfer quinol + H+ [in] + (S)-1-pyrroline-5-carboxylate [in] (EC 1.5.5.2; RXN-14903)
   enzyme: proline dehydrogenase [Arabidopsis thaliana], encoded by AT3G30775; evidence: PMID 8776899. Note: The gene expression was repressed under dehydrated conditions, whereas induced after the plant was rehydrated.
   enzyme: proline dehydrogenase [Arabidopsis thaliana], encoded by AT5G38710; evidence: PMID 20403182. Note: Arabidopsis has two functional genes encoding proline dehydrogenase - POX1 and POX2. The two proteins have non-redundant, although partially overlapping physiological functions. Proline dehydrogenase 1 appears to be the dominant isoform under most conditions and in most tissues, while proline dehydrogenase 2 is specifically upregulated during salt stress (when POX1 is repressed). proline dehydrogenase 2 is expressed in the vascular tissue and in the abscission zone of petals, sepals, stamina, pistils and siliques. It is Down-regulated by high succrose and up-regulated by L-proline and drought. When expressed in yeast the protein rescued the Pro metabolism defect of a Δput1 mutant strain.
5. H+ + H2O + (S)-1-pyrroline-5-carboxylate <=> L-glutamate 5-semialdehyde (SPONTPRO-RXN; spontaneous)
6. L-glutamate + L-glutamate 5-semialdehyde <=> L-ornithine + 2-oxoglutarate (EC 2.6.1.13; ORNITHINE-GLU-AMINOTRANSFERASE-RXN)
   no enzyme is linked to this step in the database
   follows step 3
7. H2O + L-arginine <=> urea + L-ornithine (EC 3.5.3.1; ARGINASE-RXN)
   enzyme: arginase [Arabidopsis thaliana], encoded by ARGAH2 (AT4G08870); located in chloroplast; evidence: PMID 28716421. Note: Arabidopsis genome has two copies of arginase, ARGAH1 and ARGAH2. Co-transformation of ARGAH1 or ARGAH2 with the Arabidopsis arginine decarboxylase ACD2 was able to complement a yeast putrescine mutant. Further more, agmatinase activity at low substrate concentration was detected in ARGAH2 in an in vitro enzyme assay. Both ARGAH2 and ACD2 were shown to locate in the chloroplast. The two genes were co-expressed under stress conditions such as drought, oxidative stress, wounding, and methyl jasmonate treatments.
   enzyme: arginase [Solanum lycopersicum], encoded by ARG1; evidence: PMID 15322128. Note: A cDNA clone was isolated from wound induced or jasmonic acid treated Solanum lycopersicum plants. The cDNA was recombinantly expressed in the mutant plant, purified and functionally characterized. The enzyme catalyzes the conversion of L-arginine to L-ornithine and is inhibited by NG-hydroxy-L-arginine. The gene named LeARG shares higher identity with agmatinase than with arginase of vertebrates and other organisms. LeARG is expressed in all the tissues of the plant and it may be involved in L-arginine homeostasis.
   enzyme: arginase [Solanum lycopersicum], encoded by ARG2; evidence: PMID 15322128. Note: A cDNA clone was isolated from wound induced and jasmonic acid treated Solanum lycopersicum plants. The cDNA encodes an arginase, that is strongly elicited by the MeJA. The enzyme catalyzes the conversion of L-arginine to L-ornithine. They are produced in high levels in reproductive tissues and during immature fruit development. The arginase activity is important for the induction of polyamines that promote fruit development.
   enzyme: arginase [Arabidopsis thaliana], encoded by ARGAH1 (AT4G08900); evidence: PMID 7770544. Note: A Arabidopsis thaliana cDNA clone was recovered by complementation of an arginase deficient yeast mutant. The isolates of the complemented mutant produced urea in the presence of L-arginine, indicating that the ariginase was present. This enzyme catalyzes the conversion of arginine to ornithine and it occurs as a single copy in the Arabidopsis thaliana genome.
8. L-ornithine + carbamoyl phosphate <=> H+ + L-citrulline + phosphate (EC 2.1.3.3; ORNCARBAMTRANSFER-RXN)
   enzyme: ornithine carbamoyltransferase [Arabidopsis thaliana], gene not recorded; located in mitochondrion
   enzyme: ornithine carbamoyltransferase [Arabidopsis thaliana], encoded by OTC (AT1G75330); evidence: PMID 10561504. Note: The cDNA encoding for ornithine carbamoyltransferase (OTC) has been identified from a T-DNA-tagged mutant. This mutant is sensitive to ornithine which accumulates due to a partial loss of function of the mutant allele of the OTC gene. The OTC gene overlaps with another, unrelated gene (AUL1), one of the rare cases of gene convergence observed in Arabidopsis thaliana.
   follows step 6

Genes (10): PDX2, G-5881, P5CS1, AT3G30775, AT5G38710, ARGAH2, ARG1, ARG2, ARGAH1, OTC

Identifier: CITRULBIO-PWY
Pathway class: L-citrulline Biosynthesis
Part of: superpathway of L-citrulline metabolism
References: PMID 16143558, 9223347

Summary:
General Information: L-citrulline is a non-standard amino acid that is not normally incorporated into proteins during protein synthesis. The name citrulline was coined in 1930 from Citrullus lanatus var lanatus, the Latin name of the watermelon, from which it was first isolated. Citrulline might be an import metabolite involved in the shuttling of nitrogen between the mitochondrion and chloroplast. The existence of an ornithine-citrulline shuttle has been speculated. This shuttle would allow the safe transport of the toxic metabolite ammonia in the form of amino acids. The ornithine-citrulline shuttle also provides a means for the transport of carbon dioxide from mitochondria to plastids [PMID 16143558]. L-ornithine is an important precursor in the biosynthesis of polyamines. Note on the pathway's relevance in Arabidopsis: To the best of our knowledge, the pathway presented here has not been confirmed although all the steps of which it is composed have enzymes associated to them (experimentally demonstrated or not). For this reason, we have kept this pathway in the database until further evidence proves or disprove its existence. In plants, the conversion of L-glutamate to L-glutamate-5-semialdehyde is catalyzed by a bifunctional enzyme, δ1-pyrroline-5-carboxylate synthetase, that has both γ-glutamyl kinase and γ-glutamyl phosphate reductase activities [PMID 9223347].
